NrdR regulon
Haemophilus parasuis SH0165, RegPrecise 3

Biological process: Deoxyribonucleotide biosynthesis
Effector: Deoxyribonucleotides
Regulator family: NrdR
Regulator locus tag: HAPS_0172
Regulog: NrdR - Pasteurellales
Regulator type: Transcription factor
Regulation mode: repressor
Size: 4 genes in 2 operons
Method: comparative genomics reconstruction; positions are relative to the first gene's start codon

Regulated operons:
Operon nrdB-nrdA
  Sites: CCACTATATCTTGTGT at -203 (score 5.4); ACACAAGATATAGTTT at -172 (score 5.1)
  nrdB (HAPS_1341): Ribonucleotide reductase of class Ia (aerobic), beta subunit (EC 1.17.4.1)
  nrdA (HAPS_1342): Ribonucleotide reductase of class Ia (aerobic), alpha subunit (EC 1.17.4.1)
Operon nrdG-nrdD
  Sites: CTACTACATATTGTGT at -55 (score 5); CCACAAGATATAGTGG at -23 (score 5)
  nrdG (HAPS_1168): Ribonucleotide reductase of class III (anaerobic), activating protein (EC 1.97.1.4)
  nrdD (HAPS_1167): Ribonucleotide reductase of class III (anaerobic), large subunit (EC 1.17.4.2)
